SFRP2 (secreted frizzled-related protein 2)
Signalling relations curated in SPIKE. Organism: Homo sapiens.

- Member of: SFRPs (family)
- Upstream: PAX6 activates (+) SFRP2 by transcription regulation. Ruth Ashery-Padan Lab [Ashery-Padan 2000, PMID 11069887] [Machon 2010, PMID 20027618]
- Downstream: SFRP2 inhibits (-) WNT canonical pathway by transcription regulation. In the lens placode [Machon 2010, PMID 20027618]
- Downstream: SFRP2 inhibits (-) WNT4 by physical interaction [Lescher 1998, PMID 9853965]
- Downstream: SFRP2 inhibits (-) WNT1 by physical interaction [Lee 2000, PMID 10654605]
- Interacts with: WNT4 [PMID 9853965]